One subsystem of Ankrah2021 - Genome scale metabolic model of Drosophila gut microbe Lactobacillus brevis (BioModels MODEL2002040005), a genome-scale metabolic model of Levilactobacillus brevis: 4 reactions and 10 genes.

reaction | equation | compartment | EC | gene rule | PMID
FMN adenylyltransferase | ATP + FMN + H+ => FAD + Diphosphate | cytoplasm | 2.7.7.2 | LbDm2_0050 | -
FMN reductase | FMN + H+ + NADH => Reduced FMN + NAD+ | cytoplasm | 1.5.1.41, 1.5.1.42, 1.5.1.-, 1.5.1.39 | LbDm2_1070 or LbDm2_0281 | -
Flavin reductase | H+ + NADPH + Riboflavin => NADP+ + Reduced riboflavin | cytoplasm | 1.5.1.30 | LbDm2_2077 | -
FAD reductase | FAD + H+ + NADH => FADH2 + NAD+ | cytoplasm | 1.5.1.37, 1.5.1.45 | LbDm2_2074 or LbDm2_1529 or LbDm2_1753 or LbDm2_0844 or LbDm2_1913 or LbDm2_1248 | -

Genes: LbDm2_0050, LbDm2_1070, LbDm2_0281, LbDm2_2077, LbDm2_2074, LbDm2_1529, LbDm2_1753, LbDm2_0844, LbDm2_1913, LbDm2_1248

Subsystem: Vitamin B2 (riboflaavin) metabolism